One subsystem of OptFlux repository model iLC915, a genome-scale metabolic model of Komagataella phaffii GS115: 79 reactions and 13 genes.

- (3R)-3-Hydroxybutanoyl-[acyl-carrier protein]_C4H7O2SR => H2O_H2O + But-2-enoyl-[acyl-carrier protein]_C4H5OSR in the cytoplasm. (3R)-3-Hydroxybutanoyl-[acyl-carrier-protein] hydro-lyase, encoded by PAS_chr1-4_0295 and PAS_chr1-1_0008.
- H2O_H2O + Octadecanoyl-[acyl-carrier protein]_C18H35OSR => Octadecanoic acid_C18H36O2 + Acyl-carrier protein_HSR in the cytoplasm. oleoyl-[acyl-carrier-protein] hydrolase, encoded by PAS_chr1-4_0295 and PAS_chr1-1_0008.
- Malonyl-CoA_C24H38N7O19P3S + Acyl-carrier protein_HSR <=> CoA_C21H36N7O16P3S + Malonyl-[acyl-carrier protein]_C3H3O3SR in the cytoplasm. Malonyl-CoA:[acyl-carrier-protein] S-malonyltransferase, encoded by PAS_chr1-4_0295 and PAS_chr1-1_0008.
- CoA_C21H36N7O16P3S + Hexadecanoic acid_C16H32O2 + ATP_C10H16N5O13P3 => Diphosphate_P2H4O7 + AMP_C10H14N5O7P + Palmitoyl-CoA_C37H66N7O17P3S in the cytoplasm. Palmitate:CoA ligase (AMP-forming), encoded by (PAS_chr2-1_0785 or PAS_chr4_0352) or PAS_chr1-4_0080.
- H2O_H2O + Palmitoyl-CoA_C37H66N7O17P3S => CoA_C21H36N7O16P3S + Hexadecanoic acid_C16H32O2 in the cytoplasm. Palmitoyl-acp hydrolase, encoded by PAS_chr2-2_0107.
- Octadecanoic acid_C18H36O2 + CoA_C21H36N7O16P3S + ATP_C10H16N5O13P3 => Diphosphate_P2H4O7 + AMP_C10H14N5O7P + Octadecanoyl-CoA in the cytoplasm. Palmitate:CoA ligase (AMP-forming), encoded by (PAS_chr2-1_0785 or PAS_chr4_0352) or PAS_chr1-4_0080.
- Malonyl-[acyl-carrier protein]_C3H3O3SR + Hexanoyl-[acp]_C6H11OSR => CO2_CO2 + Acyl-carrier protein_HSR + 3-Oxooctanoyl-[acp]_C8H13O2SR in the cytoplasm. hexanoyl-[acyl-carrier protein]:malonyl-[acyl-carrier-protein], encoded by PAS_chr1-4_0295 and PAS_chr1-1_0008.
- Acetyl-CoA_C23H38N7O17P3S + Acyl-carrier protein_HSR => CoA_C21H36N7O16P3S + Acetyl-[acyl-carrier protein]_C2H3OSR in the cytoplasm. acetyl-CoA:[acyl-carrier-protein] S-acetyltransferase, encoded by PAS_chr1-4_0295 and PAS_chr1-1_0008.
- Acetyl-[acyl-carrier protein]_C2H3OSR + Malonyl-[acyl-carrier protein]_C3H3O3SR => CO2_CO2 + Acyl-carrier protein_HSR + Acetoacetyl-[acp]_C4H5O2SR in the cytoplasm. Acyl-[acyl-carrier-protein]:malonyl-[acyl-carrier-protein], encoded by PAS_chr1-4_0295 and PAS_chr1-1_0008.
- H2O_H2O + Tetradecanoyl-[acp]_C14H27OSR <=> Acyl-carrier protein_HSR + Tetradecanoic acid_C14H28O2 in the cytoplasm. tetradecanoyl-[acyl-carrier-protein] hydrolase, encoded by PAS_chr1-4_0295 and PAS_chr1-1_0008.
- NADP+_C21H29N7O17P3 + (3R)-3-Hydroxybutanoyl-[acyl-carrier protein]_C4H7O2SR <=> NADPH_C21H30N7O17P3 + Acetoacetyl-[acp]_C4H5O2SR + H+_H in the cytoplasm. (3R)-3-Hydroxybutanoyl-[acyl-carrier protein]:NADP+ oxidoreductase, encoded by PAS_chr1-4_0295 and PAS_chr1-1_0008.
- NADP+_C21H29N7O17P3 + Dodecanoyl-[acyl-carrier protein]_C12H23OSR <=> NADPH_C21H30N7O17P3 + trans-Dodec-2-enoyl-[acp]_C12H21OSR + H+_H in the cytoplasm. Dodecanoyl-[acyl-carrier protein] reductase, encoded by PAS_chr1-4_0295 and PAS_chr1-1_0008.
- NADP+_C21H29N7O17P3 + Hexanoyl-[acp]_C6H11OSR <=> NADPH_C21H30N7O17P3 + trans-Hex-2-enoyl-[acp]_C6H9OSR + H+_H in the cytoplasm. Hexanoyl-[acyl-carrier protein] reductase, encoded by PAS_chr1-4_0295 and PAS_chr1-1_0008.
- NADP+_C21H29N7O17P3 + (3R)-3-Hydroxyoctanoyl-[acyl-carrier protein]_C8H15O2SR <=> NADPH_C21H30N7O17P3 + 3-Oxooctanoyl-[acp]_C8H13O2SR + H+_H in the cytoplasm. (3R)-3-Hydroxyoctanoyl-[acyl-carrier-protein]:NADP+ oxidoreductase, encoded by PAS_chr1-4_0295 and PAS_chr1-1_0008.
- (R)-3-Hydroxydodecanoyl-[acp]_C12H23O2SR + NADP+_C21H29N7O17P3 <=> 3-Oxododecanoyl-[acp]_C12H21O2SR + NADPH_C21H30N7O17P3 + H+_H in the cytoplasm. (3R)-3-Hydroxydodecanoyl-[acyl-carrier-protein]:NADP+ oxidoreductase, encoded by PAS_chr1-4_0295 and PAS_chr1-1_0008.
- (3R)-3-Hydroxypalmitoyl-[acyl-carrier protein]_C16H31O2SR + NADP+_C21H29N7O17P3 <=> NADPH_C21H30N7O17P3 + 3-Oxohexadecanoyl-[acp]_C16H29O2SR + H+_H in the cytoplasm. (3R)-3-Hydroxypalmitoyl-[acyl-carrier-protein]:NADP+ oxidoreductase, encoded by PAS_chr1-4_0295 and PAS_chr1-1_0008.
- (3R)-3-Hydroxytetradecanoyl-[acyl-carrier protein]_C14H27O2SR + NADP+_C21H29N7O17P3 <=> 3-Oxotetradecanoyl-[acp]_C14H25O2SR + NADPH_C21H30N7O17P3 + H+_H in the cytoplasm. (3R)-3-Hydroxytetradecanoyl-[acyl-carrier-protein]:NADP+, encoded by PAS_chr1-4_0295 and PAS_chr1-1_0008.
- (R)-3-Hydroxyhexanoyl-[acp]_C6H11O2SR + NADP+_C21H29N7O17P3 <=> 3-Oxohexanoyl-[acp]_C6H9O2SR + NADPH_C21H30N7O17P3 + H+_H in the cytoplasm. (3R)-3-Hydroxyhexanoyl-[acyl-carrier-protein]:NADP+ oxidoreductase, encoded by PAS_chr1-4_0295 and PAS_chr1-1_0008.
- 3-Oxostearoyl-[acp]_C18H33O2SR + NADPH_C21H30N7O17P3 + H+_H <=> 3-Hydroxyoctadecanoyl-[acp]_C18H35O2SR + NADP+_C21H29N7O17P3 in the cytoplasm. 3-oxoacyl-[acyl-carrier-protein] reductase, encoded by PAS_chr1-4_0295 and PAS_chr1-1_0008.
- 3-Hydroxyoctadecanoyl-[acp]_C18H35O2SR => H2O_H2O + (2E)-Octadecenoyl-[acp]_C18H33OSR in the cytoplasm. 3R-hydroxymyristoyl ACP dehydrase, encoded by PAS_chr1-4_0295 and PAS_chr1-1_0008.
- H2O_H2O + Dodecanoyl-[acyl-carrier protein]_C12H23OSR => Acyl-carrier protein_HSR + Dodecanoic acid_C12H24O2 in the cytoplasm. Dodecanoyl-[acyl-carrier-protein] hydrolase, encoded by PAS_chr1-4_0295 and PAS_chr1-1_0008.
- Hexadecanoyl-[acp]_C16H31OSR + H2O_H2O => Acyl-carrier protein_HSR + Hexadecanoic acid_C16H32O2 in the cytoplasm. Oleoyl-[acyl-carrier protein] hydrolase, encoded by PAS_chr1-4_0295 and PAS_chr1-1_0008.
- (2E)-Octadecenoyl-[acp]_C18H33OSR + NADPH_C21H30N7O17P3 + H+_H <=> Octadecanoyl-[acyl-carrier protein]_C18H35OSR + NADP+_C21H29N7O17P3 in the cytoplasm. enoyl-[acyl-carrier protein] reductase, encoded by PAS_chr1-4_0295 and PAS_chr1-1_0008.
- (3R)-3-Hydroxydecanoyl-[acyl-carrier protein]_C10H19O2SR + NADP+_C21H29N7O17P3 <=> 3-Oxodecanoyl-[acp]_C10H17O2SR + NADPH_C21H30N7O17P3 in the cytoplasm. (3R)-3-Hydroxydecanoyl-[acyl-carrier-protein]:NADP+ oxidoreductase, encoded by PAS_chr1-4_0295 and PAS_chr1-1_0008.
- Octanoyl-[acp]_C8H15OSR + NADP+_C21H29N7O17P3 <=> trans-Oct-2-enoyl-[acp]_C8H13OSR + NADPH_C21H30N7O17P3 + H+_H in the cytoplasm. Octanoyl-[acyl-carrier protein] reductase, encoded by PAS_chr1-4_0295 and PAS_chr1-1_0008.
- Decanoyl-[acp]_C10H19OSR + NADP+_C21H29N7O17P3 <=> trans-Dec-2-enoyl-[acp]_C10H17OSR + NADPH_C21H30N7O17P3 + H+_H in the cytoplasm. Decanoyl-[acyl-carrier protein] reductase, encoded by PAS_chr1-4_0295 and PAS_chr1-1_0008.
- Tetradecanoyl-[acp]_C14H27OSR + NADP+_C21H29N7O17P3 <=> trans-Tetradec-2-enoyl-[acp]_C14H25OSR + NADPH_C21H30N7O17P3 + H+_H in the cytoplasm. Tetradecanoyl-[acyl-carrier protein] reductase, encoded by PAS_chr1-4_0295 and PAS_chr1-1_0008.
- Hexadecanoyl-[acp]_C16H31OSR + NADP+_C21H29N7O17P3 <=> trans-Hexadec-2-enoyl-[acp]_C16H29OSR + NADPH_C21H30N7O17P3 + H+_H in the cytoplasm. Hexadecanoyl-[acyl-carrier protein]:malonyl-CoA, encoded by PAS_chr1-4_0295 and PAS_chr1-1_0008.
- Butyryl-[acp]_C4H7OSR + NADP+_C21H29N7O17P3 <=> NADPH_C21H30N7O17P3 + H+_H + But-2-enoyl-[acyl-carrier protein]_C4H5OSR in the cytoplasm. Butyryl-[acyl-carrier protein] reductase, encoded by PAS_chr1-4_0295 and PAS_chr1-1_0008.
- Butyryl-[acp]_C4H7OSR + Malonyl-[acyl-carrier protein]_C3H3O3SR => 3-Oxohexanoyl-[acp]_C6H9O2SR + CO2_CO2 + Acyl-carrier protein_HSR in the cytoplasm. butyryl-[acyl-carrier protein]:malonyl-[acyl-carrier-protein], encoded by PAS_chr1-4_0295 and PAS_chr1-1_0008.
- Decanoyl-[acp]_C10H19OSR + Malonyl-[acyl-carrier protein]_C3H3O3SR => 3-Oxododecanoyl-[acp]_C12H21O2SR + CO2_CO2 + Acyl-carrier protein_HSR in the cytoplasm. Decanoyl-[acyl-carrier protein]:malonyl-[acyl-carrier-protein], encoded by PAS_chr1-4_0295 and PAS_chr1-1_0008.
- Octanoyl-[acp]_C8H15OSR + Malonyl-[acyl-carrier protein]_C3H3O3SR => CO2_CO2 + 3-Oxodecanoyl-[acp]_C10H17O2SR + Acyl-carrier protein_HSR in the cytoplasm. Octanoyl-[acyl-carrier protein]:malonyl-[acyl-carrier-protein], encoded by PAS_chr1-4_0295 and PAS_chr1-1_0008.
- Hexadecanoyl-[acp]_C16H31OSR + Malonyl-[acyl-carrier protein]_C3H3O3SR => 3-Oxostearoyl-[acp]_C18H33O2SR + CO2_CO2 + Acyl-carrier protein_HSR in the cytoplasm. acyl-[acyl-carrier-protein]:malonyl-[acyl-carrier-protein], encoded by PAS_chr1-4_0295 and PAS_chr1-1_0008.
- Tetradecanoyl-[acp]_C14H27OSR + Malonyl-[acyl-carrier protein]_C3H3O3SR => CO2_CO2 + Acyl-carrier protein_HSR + 3-Oxohexadecanoyl-[acp]_C16H29O2SR in the cytoplasm. Tetradecanoyl-[acyl-carrier protein]:malonyl-[acyl-carrier-protein], encoded by PAS_chr1-4_0295 and PAS_chr1-1_0008.
- Malonyl-[acyl-carrier protein]_C3H3O3SR + Dodecanoyl-[acyl-carrier protein]_C12H23OSR => CO2_CO2 + 3-Oxotetradecanoyl-[acp]_C14H25O2SR + Acyl-carrier protein_HSR in the cytoplasm. dodecanoyl-[acyl-carrier-protein]:malonyl-[acyl-carrier-protein], encoded by PAS_chr1-4_0295 and PAS_chr1-1_0008.
- (R)-3-Hydroxyhexanoyl-[acp]_C6H11O2SR => H2O_H2O + trans-Hex-2-enoyl-[acp]_C6H9OSR in the cytoplasm. (3R)-3-Hydroxybutanoyl-[acyl-carrier-protein] hydro-lyase, encoded by PAS_chr1-4_0295 and PAS_chr1-1_0008.
- (3R)-3-Hydroxytetradecanoyl-[acyl-carrier protein]_C14H27O2SR => H2O_H2O + trans-Tetradec-2-enoyl-[acp]_C14H25OSR in the cytoplasm. (3R)-3-Hydroxypalmitoyl-[acyl-carrier-protein] hydro-lyase, encoded by PAS_chr1-4_0295 and PAS_chr1-1_0008.
- (3R)-3-Hydroxytetradecanoyl-[acyl-carrier protein]_C14H27O2SR => trans-Tetradec-2-enoyl-[acp]_C14H25OSR + H2O_H2O in the mitochondria. (3R)-3-Hydroxypalmitoyl-[acyl-carrier-protein] hydro-lyase, encoded by PAS_chr3_0631.
- Tetradecanoyl-[acp]_C14H27OSR + NADP+_C21H29N7O17P3 <=> trans-Tetradec-2-enoyl-[acp]_C14H25OSR + NADPH_C21H30N7O17P3 + H+_H in the mitochondria. Tetradecanoyl-[acyl-carrier protein] reductase, encoded by PAS_chr4_0780 or PAS_chr4_0311.
- Hexanoyl-[acp]_C6H11OSR + NADP+_C21H29N7O17P3 <=> trans-Hex-2-enoyl-[acp]_C6H9OSR + NADPH_C21H30N7O17P3 + H+_H in the mitochondria. Hexanoyl-[acyl-carrier protein] reductase, encoded by PAS_chr4_0780 or PAS_chr4_0311.
- NADP+_C21H29N7O17P3 + Dodecanoyl-[acyl-carrier protein]_C12H23OSR <=> trans-Dodec-2-enoyl-[acp]_C12H21OSR + NADPH_C21H30N7O17P3 + H+_H in the mitochondria. Dodecanoyl-[acyl-carrier protein] reductase, encoded by PAS_chr4_0780 or PAS_chr4_0311.
- Butyryl-[acp]_C4H7OSR + NADP+_C21H29N7O17P3 <=> NADPH_C21H30N7O17P3 + H+_H + But-2-enoyl-[acyl-carrier protein]_C4H5OSR in the mitochondria. Butyryl-[acyl-carrier protein] reductase, encoded by PAS_chr4_0780 or PAS_chr4_0311.
- NADP+_C21H29N7O17P3 + (3R)-3-Hydroxydecanoyl-[acyl-carrier protein]_C10H19O2SR <=> NADPH_C21H30N7O17P3 + 3-Oxodecanoyl-[acp]_C10H17O2SR in the mitochondria. (3R)-3-Hydroxydecanoyl-[acyl-carrier-protein]:NADP+ oxidoreductase, encoded by PAS_chr2-1_0520 or PAS_chr2-1_0856.
- NADP+_C21H29N7O17P3 + (3R)-3-Hydroxyoctanoyl-[acyl-carrier protein]_C8H15O2SR <=> 3-Oxooctanoyl-[acp]_C8H13O2SR + NADPH_C21H30N7O17P3 + H+_H in the mitochondria. (3R)-3-Hydroxyoctanoyl-[acyl-carrier-protein]:NADP+ oxidoreductase, encoded by PAS_chr2-1_0520 or PAS_chr2-1_0856.
- (R)-3-Hydroxyhexanoyl-[acp]_C6H11O2SR + NADP+_C21H29N7O17P3 <=> 3-Oxohexanoyl-[acp]_C6H9O2SR + NADPH_C21H30N7O17P3 + H+_H in the mitochondria. (3R)-3-Hydroxyhexanoyl-[acyl-carrier-protein]:NADP+ oxidoreductase, encoded by PAS_chr2-1_0520 or PAS_chr2-1_0856.
- NADP+_C21H29N7O17P3 + (3R)-3-Hydroxypalmitoyl-[acyl-carrier protein]_C16H31O2SR <=> NADPH_C21H30N7O17P3 + H+_H + 3-Oxohexadecanoyl-[acp]_C16H29O2SR in the mitochondria. (3R)-3-Hydroxypalmitoyl-[acyl-carrier-protein]:NADP+ oxidoreductase, encoded by PAS_chr2-1_0520 or PAS_chr2-1_0856.
- (3R)-3-Hydroxytetradecanoyl-[acyl-carrier protein]_C14H27O2SR + NADP+_C21H29N7O17P3 <=> 3-Oxotetradecanoyl-[acp]_C14H25O2SR + NADPH_C21H30N7O17P3 + H+_H in the mitochondria. (3R)-3-Hydroxytetradecanoyl-[acyl-carrier-protein]:NADP+, encoded by PAS_chr2-1_0520 or PAS_chr2-1_0856.
- (R)-3-Hydroxydodecanoyl-[acp]_C12H23O2SR + NADP+_C21H29N7O17P3 <=> 3-Oxododecanoyl-[acp]_C12H21O2SR + NADPH_C21H30N7O17P3 + H+_H in the mitochondria. (3R)-3-Hydroxydodecanoyl-[acyl-carrier-protein]:NADP+ oxidoreductase, encoded by PAS_chr2-1_0520 or PAS_chr2-1_0856.
- 3-Oxostearoyl-[acp]_C18H33O2SR + NADPH_C21H30N7O17P3 + H+_H <=> 3-Hydroxyoctadecanoyl-[acp]_C18H35O2SR + NADP+_C21H29N7O17P3 in the mitochondria. 3-oxoacyl-[acyl-carrier-protein] reductase, encoded by PAS_chr2-1_0520 or PAS_chr2-1_0856.
- NADP+_C21H29N7O17P3 + Octanoyl-[acp]_C8H15OSR <=> trans-Oct-2-enoyl-[acp]_C8H13OSR + NADPH_C21H30N7O17P3 + H+_H in the mitochondria. Octanoyl-[acyl-carrier protein] reductase, encoded by PAS_chr4_0780 or PAS_chr4_0311.
- NADP+_C21H29N7O17P3 + Decanoyl-[acp]_C10H19OSR <=> NADPH_C21H30N7O17P3 + H+_H + trans-Dec-2-enoyl-[acp]_C10H17OSR in the mitochondria. Decanoyl-[acyl-carrier protein] reductase, encoded by PAS_chr4_0780 or PAS_chr4_0311.
- NADP+_C21H29N7O17P3 + Hexadecanoyl-[acp]_C16H31OSR <=> NADPH_C21H30N7O17P3 + H+_H + trans-Hexadec-2-enoyl-[acp]_C16H29OSR in the mitochondria. Hexadecanoyl-[acyl-carrier protein] reductase, encoded by PAS_chr4_0780 or PAS_chr4_0311.
- (2E)-Octadecenoyl-[acp]_C18H33OSR + NADPH_C21H30N7O17P3 + H+_H <=> NADP+_C21H29N7O17P3 + Octadecanoyl-[acyl-carrier protein]_C18H35OSR in the mitochondria. enoyl-[acyl-carrier protein] reductase, encoded by PAS_chr4_0780 or PAS_chr4_0311.
- NADP+_C21H29N7O17P3 + (3R)-3-Hydroxybutanoyl-[acyl-carrier protein]_C4H7O2SR <=> NADPH_C21H30N7O17P3 + H+_H + Acetoacetyl-[acp]_C4H5O2SR in the mitochondria. (3R)-3-Hydroxybutanoyl-[acyl-carrier protein]:NADP+ oxidoreductase, encoded by PAS_chr2-1_0520 or PAS_chr2-1_0856.
- Octadecanoyl-[acyl-carrier protein]_C18H35OSR + H2O_H2O => Acyl-carrier protein_HSR + Octadecanoic acid_C18H36O2 in the mitochondria. oleoyl-[acyl-carrier-protein] hydrolase, encoded by PAS_chr4_0511.
- Malonyl-CoA_C24H38N7O19P3S + Acyl-carrier protein_HSR <=> CoA_C21H36N7O16P3S + Malonyl-[acyl-carrier protein]_C3H3O3SR in the mitochondria. Malonyl-CoA:[acyl-carrier-protein] S-malonyltransferase, encoded by PAS_chr2-1_0224.
- Malonyl-[acyl-carrier protein]_C3H3O3SR + Acetyl-[acyl-carrier protein]_C2H3OSR => Acyl-carrier protein_HSR + CO2_CO2 + Acetoacetyl-[acp]_C4H5O2SR in the mitochondria. Acyl-[acyl-carrier-protein]:malonyl-[acyl-carrier-protein], encoded by PAS_chr4_0511.
- Acyl-carrier protein_HSR + Acetyl-CoA_C23H38N7O17P3S => CoA_C21H36N7O16P3S + Acetyl-[acyl-carrier protein]_C2H3OSR in the mitochondria. acetyl-CoA:[acyl-carrier-protein] S-acetyltransferase, encoded by PAS_chr2-1_0224.
- Dodecanoyl-[acyl-carrier protein]_C12H23OSR + Malonyl-[acyl-carrier protein]_C3H3O3SR => 3-Oxotetradecanoyl-[acp]_C14H25O2SR + Acyl-carrier protein_HSR + CO2_CO2 in the mitochondria. dodecanoyl-[acyl-carrier-protein]:malonyl-[acyl-carrier-protein], encoded by PAS_chr4_0511.
- Butyryl-[acp]_C4H7OSR + Malonyl-[acyl-carrier protein]_C3H3O3SR => 3-Oxohexanoyl-[acp]_C6H9O2SR + Acyl-carrier protein_HSR + CO2_CO2 in the mitochondria. butyryl-[acyl-carrier protein]:malonyl-[acyl-carrier-protein], encoded by PAS_chr4_0511.
- Hexanoyl-[acp]_C6H11OSR + Malonyl-[acyl-carrier protein]_C3H3O3SR => 3-Oxooctanoyl-[acp]_C8H13O2SR + Acyl-carrier protein_HSR + CO2_CO2 in the mitochondria. hexanoyl-[acyl-carrier protein]:malonyl-[acyl-carrier-protein], encoded by PAS_chr4_0511.
- Malonyl-[acyl-carrier protein]_C3H3O3SR + Octanoyl-[acp]_C8H15OSR => Acyl-carrier protein_HSR + 3-Oxodecanoyl-[acp]_C10H17O2SR + CO2_CO2 in the mitochondria. Octanoyl-[acyl-carrier protein]:malonyl-[acyl-carrier-protein], encoded by PAS_chr4_0511.
- Malonyl-[acyl-carrier protein]_C3H3O3SR + Decanoyl-[acp]_C10H19OSR => 3-Oxododecanoyl-[acp]_C12H21O2SR + Acyl-carrier protein_HSR + CO2_CO2 in the mitochondria. Decanoyl-[acyl-carrier protein]:malonyl-[acyl-carrier-protein], encoded by PAS_chr4_0511.
- Malonyl-[acyl-carrier protein]_C3H3O3SR + Hexadecanoyl-[acp]_C16H31OSR => 3-Oxostearoyl-[acp]_C18H33O2SR + Acyl-carrier protein_HSR + CO2_CO2 in the mitochondria. acyl-[acyl-carrier-protein]:malonyl-[acyl-carrier-protein], encoded by PAS_chr4_0511.
- Tetradecanoyl-[acp]_C14H27OSR + Malonyl-[acyl-carrier protein]_C3H3O3SR => Acyl-carrier protein_HSR + 3-Oxohexadecanoyl-[acp]_C16H29O2SR + CO2_CO2 in the mitochondria. Tetradecanoyl-[acyl-carrier protein]:malonyl-[acyl-carrier-protein], encoded by PAS_chr4_0511.
- 3-Hydroxyoctadecanoyl-[acp]_C18H35O2SR => (2E)-Octadecenoyl-[acp]_C18H33OSR + H2O_H2O in the mitochondria. 3R-hydroxymyristoyl ACP dehydrase, encoded by PAS_chr3_0631.
- Tetradecanoyl-[acp]_C14H27OSR + H2O_H2O => Tetradecanoic acid_C14H28O2 + Acyl-carrier protein_HSR in the mitochondria. Tetradecanoyl-[acyl-carrier-protein] hydrolase, no gene assigned.
- Dodecanoyl-[acyl-carrier protein]_C12H23OSR + H2O_H2O => Dodecanoic acid_C12H24O2 + Acyl-carrier protein_HSR in the mitochondria. Dodecanoyl-[acyl-carrier-protein] hydrolase, no gene assigned.
- H2O_H2O + Hexadecanoyl-[acp]_C16H31OSR => Acyl-carrier protein_HSR + Hexadecanoic acid_C16H32O2 in the mitochondria. Oleoyl-[acyl-carrier protein] hydrolase, no gene assigned.
- (3R)-3-Hydroxypalmitoyl-[acyl-carrier protein]_C16H31O2SR => trans-Hexadec-2-enoyl-[acp]_C16H29OSR + H2O_H2O in the cytoplasm. (3R)-3-Hydroxypalmitoyl-[acyl-carrier-protein] hydro-lyase, encoded by PAS_chr1-4_0295 and PAS_chr1-1_0008.
- (3R)-3-Hydroxypalmitoyl-[acyl-carrier protein]_C16H31O2SR => trans-Hexadec-2-enoyl-[acp]_C16H29OSR + H2O_H2O in the mitochondria. (3R)-3-Hydroxypalmitoyl-[acyl-carrier-protein] hydro-lyase, encoded by PAS_chr3_0631.
- (3R)-3-Hydroxyoctanoyl-[acyl-carrier protein]_C8H15O2SR => H2O_H2O + trans-Oct-2-enoyl-[acp]_C8H13OSR in the cytoplasm. (3R)-3-Hydroxybutanoyl-[acyl-carrier-protein] hydro-lyase, encoded by PAS_chr1-4_0295 and PAS_chr1-1_0008.
- (3R)-3-Hydroxyoctanoyl-[acyl-carrier protein]_C8H15O2SR => trans-Oct-2-enoyl-[acp]_C8H13OSR + H2O_H2O in the mitochondria. (3R)-3-Hydroxybutanoyl-[acyl-carrier-protein] hydro-lyase, encoded by PAS_chr3_0631.
- (3R)-3-Hydroxydecanoyl-[acyl-carrier protein]_C10H19O2SR => H2O_H2O + trans-Dec-2-enoyl-[acp]_C10H17OSR in the cytoplasm. (3R)-3-Hydroxybutanoyl-[acyl-carrier-protein] hydro-lyase, encoded by PAS_chr1-4_0295 and PAS_chr1-1_0008.
- (3R)-3-Hydroxydecanoyl-[acyl-carrier protein]_C10H19O2SR => trans-Dec-2-enoyl-[acp]_C10H17OSR + H2O_H2O in the mitochondria. (3R)-3-Hydroxybutanoyl-[acyl-carrier-protein] hydro-lyase, encoded by PAS_chr3_0631.
- (3R)-3-Hydroxybutanoyl-[acyl-carrier protein]_C4H7O2SR => H2O_H2O + But-2-enoyl-[acyl-carrier protein]_C4H5OSR in the mitochondria. (3R)-3-Hydroxybutanoyl-[acyl-carrier-protein] hydro-lyase, encoded by PAS_chr3_0631.
- (R)-3-Hydroxydodecanoyl-[acp]_C12H23O2SR => H2O_H2O + trans-Dodec-2-enoyl-[acp]_C12H21OSR in the cytoplasm. (3R)-3-Hydroxybutanoyl-[acyl-carrier-protein] hydro-lyase, encoded by PAS_chr1-4_0295 and PAS_chr1-1_0008.
- (R)-3-Hydroxyhexanoyl-[acp]_C6H11O2SR => trans-Hex-2-enoyl-[acp]_C6H9OSR + H2O_H2O in the mitochondria. (3R)-3-Hydroxybutanoyl-[acyl-carrier-protein] hydro-lyase, encoded by PAS_chr3_0631.
- (R)-3-Hydroxydodecanoyl-[acp]_C12H23O2SR => trans-Dodec-2-enoyl-[acp]_C12H21OSR + H2O_H2O in the mitochondria. (3R)-3-Hydroxybutanoyl-[acyl-carrier-protein] hydro-lyase, encoded by PAS_chr3_0631.

Genes: PAS_chr1-4_0295, PAS_chr1-1_0008, PAS_chr3_0631, PAS_chr4_0511, PAS_chr2-1_0785, PAS_chr4_0352, PAS_chr1-4_0080, PAS_chr2-1_0224, PAS_chr4_0780, PAS_chr4_0311, PAS_chr2-1_0520, PAS_chr2-1_0856, PAS_chr2-2_0107

Subsystem: Fatty acid biosynthesis